Hydromorphone
Canis lupus familiaris, Comparative Toxicogenomics Database, MeSH D004091

Effects on cell and tissue processes:
- Glycopyrrolate inhibits the reaction [[Hydromorphone co-treated with Diazepam] results in decreased regulation of heart rate], in Cardiovascular System (PMID 16111163)
- [Hydromorphone co-treated with Diazepam] results in decreased regulation of heart rate, in Cardiovascular System (PMID 16111163)
